Pathway figure: GD T cells
Paper: Function of γδ T cells in tumor immunology and their application to cancer therapy. Jang Hyun Park, et al. Exp Mol Med. 2021 Mar;53(3):318-327. PMC8080836, F3
Text mining of the figure suggests these Homo sapiens genes: CD4, BTLA, STAT3, CTLA4, SOX13, ZAP70, IFNG, IL1B, IL18, CD28, CD27
Text mining of the figure suggests these Mus musculus genes: Cd4, Btla, Stat3, Ctla4, Skint1, Sox13, Zap70, Ifng, Il18, Cd28, Cd27

Caption: a Although there are exceptions, γδ T cells generally do not express CD4 or CD8. Therefore, SFK-mediated activation cannot be used to activate γδ T cells. However, the ERK pathway is activated. For the normal development of γδ T cells, TCR signaling is important. T10/T22 and Skint1 are well-defined antigens for γδTCR. T10/T22-mediated signaling induces IFNγ-producing γδ T cells, whereas the Skint1 signaling induces DETC development. Some innate subsets of γδ T cells do not require TCR stimulation during development. Although several reports have demonstrated that innate IL-17-producing γδ T cells do not require TCR signaling, other studies have shown that TCR specificity or Zap70 phosphorylation is needed for full γδ T cell activation. b Coinhibitory molecules, including PD-1, CTLA4, and BTLA, can suppress γδ T cells. PD-1 and BTLA are frequently expressed by γδ T cells. However, CTLA4 is rarely expressed on the γδ T cell surface. Costimulatory molecules such as CD28, CD27, and 4-1BB are needed for development or activation. CD28 is needed for advancing disease conditions but not its development. However, CD27 is needed for the development and proper expression of IFN-γ. 4-1BB is known to enhance Vγ9Vδ2 T cells. However, the roles and mechanisms of these and other coinhibitory/stimulatory molecules remain unclear. c Various cytokines induce γδ T cell differentiation, leading to different functions. The γδ T-cell differentiation dichotomy is mainly affected by cytokine signals.
